Kinetic measurements of one enzymatic reaction
Streptococcus mutans: glucan 1,6-alpha-glucosidase (EC 3.2.1.70), dexB (Q99040). Source: Structural elements in dextran glucosidase responsible for high specificity to long chain substrate (PMID 16503208).
  - forward direction
  values for mutant chimeric DOD201-210, pH 6.0, 37.0 °C: kcat/Km(Dextran) 0.0014 l g^-1 s^-1
  values for mutant W238N, pH 6.0, 37.0 °C: kcat/Km(Dextran) 0.00829 l g^-1 s^-1
  values for mutant W238P, pH 6.0, 37.0 °C: kcat/Km(Dextran) 0.0271 l g^-1 s^-1
  values for mutant W238A, pH 6.0, 37.0 °C: kcat/Km(Dextran) 0.00993 l g^-1 s^-1
  values for wildtype, pH 6.0, 37.0 °C: kcat/Km(Dextran) 0.875 l g^-1 s^-1

Reaction: H2O + Dextran <-> alpha-D-Glucose + Dextran (SABIO-RK)